Operon: macAB
Species: Escherichia coli K-12 MG1655
Database: RegulonDB 14.5
Location: 919235-922293, forward strand
Promoter sequences: the transcription start is the capital letter

Genes in order:
1. macA (b0878): ABC-type tripartite efflux pump membrane fusion protein
2. macB (b0879): ABC-type tripartite efflux pump ATP binding/membrane subunit

Transcription units:
- macA, macB. Weak evidence, PMID 11274125, 11544226, 21398637.
- macB. Unrated evidence.
- macB. Unrated evidence.
